DUBs in the RAS/RAF/MEK/ERK, p53 and TGFB pathways in urologic cancers
Roles of deubiquitinases in urologic cancers (Review). Liangpei Wu, et al. Oncol Lett. 2024 Dec;28(6). PMC11544529, F3

Role of DUBs in the RAS/RAF/MEK/ERK, p53 and TGF-β pathways in urologic cancers. RAS/RAF/MEK/ERK pathway: RAS proteins with GTPase activity are activated by upstream RTKS, and activated RAS activates RAF. Activated RAF further activates MEK, which in turn activates ERK, the sole downstream substrate. Finally, the activated ERK enters the nucleus and initiates a series of physiological and biochemical reactions. USP9X knockdown upregulates the ERK signaling pathway, thereby further promoting cancer cell invasion. These findings validate the effectiveness of USP9X as a tumor suppressor; however, the substrates of USP9X require further investigation. The overexpression of USP19 notably decreases ERK levels, whereas USP19 knockdown increases ERK phosphorylation, thereby promoting RCC cell proliferation. However, the underlying mechanisms remain unclear. Downregulation of USP39 markedly inhibits the phosphorylation of ERK at the Thr202/Tyr204 site, thereby preventing activation of the MAPK pathway. p53 pathway: When cells suffer DNA damage, p53 is activated, further preventing cell proliferation and initiating apoptosis. By deubiquitinating MDM2, USP2a critically controls the p53 pathway, thereby elevating the intracellular levels of MDM2 and subsequently downregulating p53. Similarly, USP7 enhances the stability and activation of p53 through the deubiquitination of MDM2. Mechanistically, USP28 deubiquitinates and stabilizes p53 in BCa cells. However, due to the limited association studies on p53 and USP28, the underlying mechanisms remain to be further explored. TGF-β pathway: Upon conjugation with a TGF-β activator, activated TGF-β binds to TGF-βRII and TGF-βRI to phosphorylate transcription factors by forming a tetrameric complex. Smads 3 and 2, Smad complex DNA-binding cofactors, regulate gene expression by recruiting transcription factors. USP, ubiquitin-specific protease; RAF, rapidly accelerated fibrosarcoma; MEK, mitogen-activated protein kinase; ERK, extracellular signal-regulated kinase; MAPK, mitogen-activated protein kinases; Grb2, growth factor receptor-bound protein 2; GEF, guanosine exchange factor; GTP, guanosine triphosphate; GDP, guanosine diphosphate; MDM2, mouse double minute 2 homolog; TGF-β, transforming growth factor-β; SMAD, SMA and MAD-related protein; AR, androgen receptor

Candidate Homo sapiens genes, from OCR of the figure and alias matching: GRB2, USP7, MDM2, USP9X, USP19, USP39, USP28, SMAD2, SMAD3, SMAD4, AR, USP26
